ANXA13 protein (gene ANXA13, UniProt A3KN40, BMDBP02807)

Organism: Bos taurus
Type: enzyme
General function: Involved in calcium ion binding

Associated metabolites
Calcium